KIFAP3: pathway-derived functional interactions
Reactome functional interaction network. Organism: Homo sapiens.

KIFAP3 is functionally linked, without direction, to [same complex, shared input] ACTR10, ACTR1A, ARCN1, CAPZA1, CAPZA2, CAPZA3, CAPZB, CLUAP1, COPA, COPB1, COPB2, COPE, COPG1, COPG2, COPZ1, COPZ2, DCTN1, DCTN2, DCTN3, DCTN4, DCTN5, DCTN6, DYNC2H1, DYNC2I1, DYNC2I2, DYNC2LI1, DYNLL1, DYNLL2, DYNLRB1, DYNLRB2, IFT122, IFT140, IFT172, IFT20, IFT22, IFT25, IFT27, IFT43, IFT46, IFT52, IFT56, IFT57, IFT70B, IFT74, IFT80, IFT81, IFT88, KDELR1, KDELR2, KDELR3, KIF3A, KIF3B, KIF3C, RAB1B, RAB4A, SEC22B, SURF4, TMED10, TMED2, TMED3, TMED7, TMED9, TRAF3IP1, TTC21B, WDR19, WDR35.
KIFAP3 is functionally linked, without direction, to [shared input] ACTR1B, BNIP1, DYNC1H1, DYNC1I1, DYNC1I2, DYNC1LI1, DYNC1LI2, HLA-DPA1, HLA-DPB1, HLA-DQA1, HLA-DQA2, HLA-DQB1, HLA-DQB2, HLA-DRA, HLA-DRB1, HLA-DRB3, HLA-DRB4, HLA-DRB5, NBAS, OSBPL1A, RAB7A, RILP, RINT1, SPTBN2, STX18, USE1, ZW10.